Pathway: purine nucleoside salvage
Organism: Geobacillus stearothermophilus (Bacillus stearothermophilus)

Class: Purine metabolism

Member: Purine nucleoside phosphorylase 1, gene punA, UniProt P77834, EC 2.4.2.1
  a purine D-ribonucleoside + phosphate = a purine nucleobase + alpha-D-ribose 1-phosphate [RHEA:19805] PMID:8782414
  a purine 2'-deoxy-D-ribonucleoside + phosphate = a purine nucleobase + 2-deoxy-alpha-D-ribose 1-phosphate [RHEA:36431] PMID:8782414
  Function: The purine nucleoside phosphorylases catalyze the phosphorolytic breakdown of the N-glycosidic bond in the beta-(deoxy)ribonucleoside molecules, with the formation of the corresponding free purine bases and pentose-1-phosphate. Cleaves guanosine, inosine, 2'-deoxyguanosine and 2'-deoxyinosine.
